Organism: Escherichia coli K-12 MG1655
EC: 1.1.5.2
Location: Cell inner membrane; Multi-pass membrane protein; Periplasmic side
General function: Involved in oxidoreductase activity, acting on CH-OH group of donors
Specific function: GDH is probably involved in energy conservation rather than in sugar metabolism

Reactions
b-D-Glucose + a ubiquinone => Gluconolactone + a ubiquinol

Metabolites
b-D-Glucose; D-Glucose; Gluconic acid; Gluconolactone; Hydrogen ion; Pyrroloquinoline quinone; Ubiquinol-1; Ubiquinol-8; Ubiquinone-1; Ubiquinone-10; Ubiquinone-8; Water

Gene Ontology
Component: cell part; integral to membrane; intrinsic to membrane; membrane part; outer membrane-bounded periplasmic space; periplasmic space
Function: binding; catalytic activity; cofactor binding; oxidoreductase activity; oxidoreductase activity, acting on CH-OH group of donors; quinone binding
Process: metabolic process; oxidation reduction

References
PMID 9278503, PMID 2228962, PMID 8554505, PMID 15919996, PMID 8202364, PMID 16738553, PMID 16079137, PMID 8419307, PMID 8509415

Protein: Quinoprotein glucose dehydrogenase (gcd, b0124, UniProt P15877); also called Glucose dehydrogenase [pyrroloquinoline-quinone]